Relations of Homo sapiens RPS15AP11 in Comparative Toxicogenomics Database, through Pathway Commons

RPS15AP11 is affected by chloropicrin [PMID 26352163]; methylparaben [PMID 31745603]; tunicamycin [PMID 29453283]; valproic acid [PMID 19101580].